# Naphthyl-2-methylene-succinyl-CoA + H2O <=> Naphthyl-2-hydroxymethyl-succinyl CoA
KEGG reaction R06906

Equation:
Naphthyl-2-methylene-succinyl-CoA + H2O <=> Naphthyl-2-hydroxymethyl-succinyl CoA

Compounds:
* H2O (C00001, H2O)
* Naphthyl-2-methylene-succinyl-CoA (C14117, C36H46N7O19P3S)
* Naphthyl-2-hydroxymethyl-succinyl CoA (C14118, C36H48N7O20P3S)

Substrate-product pairs:
* Naphthyl-2-methylene-succinyl-CoA / Naphthyl-2-hydroxymethyl-succinyl CoA (RC01435)

Pathways:
* Naphthalene degradation (map00626)
* Microbial metabolism in diverse environments (map01120)
* Degradation of aromatic compounds (map01220)

Enzymes:
* (EC 4.2.1.-)

Orthologs:
* naphthyl-2-hydroxymethylsuccinyl-CoA hydratase (bnsH, K15572)

Comment:
* hydratase
